UBR3 (ubiquitin protein ligase E3 component n-recognin 3 (putative))
Signalling relations curated in SPIKE. Organism: Homo sapiens.

Interacts with: UBE2B (Y2H) [PMID 19549727]; EXOC5 (IP) [PMID 16713569]; UBE2A (Y2H) [PMID 19549727]